1,3-bis(4-(phthalimidomethoxyiminomethyl)pyridinium-1-yl)propane
Sus scrofa, Comparative Toxicogenomics Database, MeSH C420024

Interactions in context:
- [N-Methylscopolamine binds to CHRM2 protein] affects the reaction [1,3-bis(4-(phthalimidomethoxyiminomethyl)pyridinium-1-yl)propane binds to CHRM2 protein] (PMID 16362429)
- [Oxotremorine binds to CHRM2 protein] affects the reaction [1,3-bis(4-(phthalimidomethoxyiminomethyl)pyridinium-1-yl)propane binds to CHRM2 protein] (PMID 16362429)
